Automatic matches of the figure's words to Homo sapiens gene names (unchecked): MTOR, FGF21, CLPP, GDF15, HTRA2, CHCHD10, XBP1, CHCHD2

Caption: Summary of metabolic responses to the energetic challenge in patient fibroblasts. Mitochondrial metabolism and energy production plays a key role in cellular homeostasis. The CHCHD10 p.R15L variant leads to a complex I deficiency, resulting in an increase in the NADH/NAD+ ratio and a downregulation of the TCA cycle. Under nutrient stress, the energy deficit in leads to an increase in the AMP/ATP ratio, increased phosphorylation of AMPK and the subsequent activation of catabolic pathways and the downregulation of the growth targeted mTOR pathway. This metabolic stress results in the activation of the UPR of the ER through IRE1/XBP1. The upregulation of different proteases and heat shock proteins, and the metabolic cytokines FGF21 and GDF15, demonstrates the simultaneous activation of the mtUPR. Finally, patient cells show increased cell death through apoptotic processes independent of JNK. This scheme was created with BioRender.
Paper: Multi-OMICS study of a CHCHD10 variant causing ALS demonstrates metabolic rewiring and activation of endoplasmic reticulum and mitochondrial unfolded protein responses. Isabella R Straub, et al. Hum Mol Genet. 2021 Apr 15;30(8):687-705. PMC8127406, F7
Pathway figure: Multi-OMICS study of a CHCHD10 variant causing ALS demonstrates metabolic rewiring and activation of endoplasmic reticulum and mitochondrial unfolded protein responses
